MAPK8IP3 (mitogen-activated protein kinase 8 interacting protein 3)
Signalling relations curated in SPIKE. Organism: Homo sapiens.

- Interacts with: BCL6 (Y2H) [PMID 17145710]; ALK (Y2H) [PMID 17145710]; RIC8A (Y2H) [PMID 16169070]; ARL4D (IP) [PMID 16169070]